Organism: Homo sapiens
Source: CollecTRI
Content: signed transcription factor to target gene interactions collected from curated and text-mined resources

Activated targets (1):
- ITGB1 (integrin subunit beta 1): ExTRI, SIGNOR, TRRUST; PMID 21501586

Targets with no sign in the literature, counted as activated by default (6):
- MOG (myelin oligodendrocyte glycoprotein): ExTRI; PMID 17554625
- KRAS (KRas proto-oncogene, GTPase): ExTRI; PMID 18089774
- MLH1 (mutL homolog 1): ExTRI; PMID 24204690
- SOCS1 (suppressor of cytokine signaling 1): ExTRI; PMID 24204690
- SOS1 (SOS Ras/Rac guanine nucleotide exchange factor 1): ExTRI; PMID 18089774
- GPRASP3 (G protein-coupled receptor associated sorting protein family member 3): ExTRI; PMID 18089774

Transcription factor: HOXD1 (homeobox D1)
